Reaction: maltodextrin(m) + amylose(n-m) = amylose(n) + H2O
Not balanced or not checked.
Compounds:
- maltodextrin(m) (MNXM12183; seedM:cpd16139)
- amylose(n-m) (MNXM16032; seedM:cpd16144)
- amylose(n) (MNXM8295; seedM:cpd16142)
- H2O (WATER; mnx:WATER), H2O, charge 0, SMILES [H]O[H]

The same reaction in each source database:
- ModelSEED: H2O + amylose(n) = maltodextrin(m) + amylose(n-m)

Names: rbs_153

Source identifiers: ModelSEED rxn11059
MetaNetX MNXR136452
